Complex: Ship1-Hdac1-Hspa2-Kctd19 complex
Species: Mus musculus
Database: CORUM
Functions: nucleus; spermatogenesis; chromatin remodeling
Cell line: testis
Purification: coimmunoprecipitation
Reference: PMID 18849567

Subunits (4):
- Hdac1 (histone deacetylase 1): Histone deacetylase 1
- Hspa2 (heat shock protein family A (Hsp70) member 2): Heat shock-related 70 kDa protein 2
- Inpp5d (inositol polyphosphate-5-phosphatase D): Phosphatidylinositol 3,4,5-trisphosphate 5-phosphatase 1
- Kctd19 (potassium channel tetramerisation domain containing 19): BTB/POZ domain-containing protein KCTD19
